STK25 (serine/threonine kinase 25)
Signalling relations curated in SPIKE. Organism: Homo sapiens.

- Interacts with: STK24 (Y2H) [PMID 17145710, 17353931]; GOLGA2 (Y2H) [PMID 17145710]; PDCD10 (IP) [PMID 16189514]; CCM2 (IP) [PMID 17657516]; YWHAZ (Y2H) [PMID 17145710]